Equation: [calmodulin]-L-lysine + S-adenosyl-L-methionine = [calmodulin]-N(6)-methyl-L-lysine + S-adenosyl-L-homocysteine + H(+)
Participants:
- [calmodulin]-L-lysine: GENERIC:11360; reactive part L-lysine residue (CHEBI:29969)
- S-adenosyl-L-methionine [S-adenosyl-L-methionine zwitterion]: CHEBI:59789; formula C15H23N6O5S, charge 1; SMILES C[S+](CC[C@H]([NH3+])C(=O)[O-])C[C@H]1O[C@@H](n2cnc3c(N)ncnc32)[C@H](O)[C@@H]1O
- [calmodulin]-N(6)-methyl-L-lysine: GENERIC:11361; reactive part N(6)-methyl-L-lysine residue (CHEBI:61929)
- S-adenosyl-L-homocysteine [S-adenosyl-L-homocysteine zwitterion]: CHEBI:57856; formula C14H20N6O5S, charge 0; SMILES Nc1ncnc2c1ncn2[C@@H]1O[C@H](CSCC[C@H]([NH3+])C(=O)[O-])[C@@H](O)[C@H]1O
- H(+) [hydron]: CHEBI:15378; formula H, charge 1; SMILES [H+]
Reaction SMILES (left to right): *N[C@@H](CCCC[NH3+])C(*)=O.C[S+](CC[C@H]([NH3+])C(=O)[O-])C[C@H]1O[C@@H](N2C=NC3=C2N=CN=C3N)[C@H](O)[C@@H]1O>>*N[C@@H](CCCC[NH2+]C)C(*)=O.NC1=NC=NC2=C1N=CN2[C@@H]1O[C@H](CSCC[C@H]([NH3+])C(=O)[O-])[C@@H](O)[C@H]1O.[H+]
Status: approved, chemically balanced.
Specific form of: L-lysyl-[protein] + S-adenosyl-L-methionine = N(6)-methyl-L-lysyl-[protein] + S-adenosyl-L-homocysteine + H(+) (RHEA:51736)

Enzymes curated in Swiss-Prot (5 proteins, 5 organisms):
- Homo sapiens (Human): CAMKMT (Q7Z624; experimental; PMID:20975703)
- Rattus norvegicus (Rat): Camkmt (B0K012; experimental; PMID:20975703, PMID:3700427)
- Xenopus laevis (African clawed frog): camkmt (Q6GQ33; experimental; PMID:20975703)
- Arabidopsis thaliana (Mouse-ear cress): CaMKMT (F4JNX3; by similarity)
- Mus musculus (Mouse): Camkmt (Q3U2J5; by sequence model)

Literature: PMID:3700427, PMID:20975703

Enzyme classification: EC 2.1.1.60, calmodulin-lysine N-methyltransferase
Gene Ontology function: GO:0018025 calmodulin-lysine N-methyltransferase activity
Cross-references: MetaCyc 2.1.1.60-RXN; KEGG R04062
Rhea entry RHEA:21556.
